Organism: Bacillus velezensis (strain DSM 23117 / BGSC 10A6 / LMG 26770 / FZB42) (Bacillus amyloliquefaciens subsp. plantarum)

Member: D-alanine--D-alanyl carrier protein ligase, gene dltA (RBAM_035710), UniProt A7ZA74, EC 6.2.1.54
  holo-[D-alanyl-carrier protein] + D-alanine + ATP = D-alanyl-[D-alanyl-carrier protein] + AMP + diphosphate [RHEA:55132]
  Location: Cytoplasm
  Function: Catalyzes the first step in the D-alanylation of lipoteichoic acid (LTA), the activation of D-alanine and its transfer onto the D-alanyl carrier protein (Dcp) DltC. In an ATP-dependent two-step reaction, forms a high energy D-alanyl-AMP intermediate, followed by transfer of the D-alanyl residue as a thiol ester to the phosphopantheinyl prosthetic group of the Dcp. D-alanylation of LTA plays an important role in modulating the properties of the cell wall in Gram-positive bacteria, influencing the net charge of the cell wall.
  Evidence for the pathway: by sequence model
Member: D-alanyl carrier protein, gene dltC (RBAM_035730), UniProt A7ZA76
  Location: Cytoplasm
  Function: Carrier protein involved in the D-alanylation of lipoteichoic acid (LTA). The loading of thioester-linked D-alanine onto DltC is catalyzed by D-alanine--D-alanyl carrier protein ligase DltA. The DltC-carried D-alanyl group is further transferred to cell membrane phosphatidylglycerol (PG) by forming an ester bond, probably catalyzed by DltD. D-alanylation of LTA plays an important role in modulating the properties of the cell wall in Gram-positive bacteria, influencing the net charge of the cell wall.
  Evidence for the pathway: by sequence model

Pathway: lipoteichoic acid biosynthesis (cell wall biogenesis) in Bacillus velezensis (strain DSM 23117 / BGSC 10A6 / LMG 26770 / FZB42) (Bacillus amyloliquefaciens subsp. plantarum).
